Reaction: Na(+) (MNXM27) [side 1] + K(+) (MNXM95) [side 1] = Na(+) (MNXM27) [side 2] + K(+) (MNXM95) [side 2]
Mass and charge balanced. Transport between compartments.
Compounds:
- Na(+) (MNXM27; chebi:29101), Na, charge 1, SMILES [Na+]
- K(+) (MNXM95; chebi:29103), K, charge 1, SMILES [K+]

The same reaction in each source database:
- BiGG: Potassium [cytosol] + Sodium [cytosol] = Potassium [periplasm] + Sodium [periplasm]
- MetaCyc: K+ [outside] + Na+ [outside] => K+ [inside] + Na+ [inside]
- Rhea: K(+)(in) + Na(+)(in) = K(+)(out) + Na(+)(out)

Names: Potassium/sodium symport system (periplasm); sodium:potassium symport

Source identifiers: BiGG NAKt2pp, MetaCyc TRANS-RXN-188, Rhea 71639
MetaNetX MNXR195516
